Organism: Rickettsia typhi (strain ATCC VR-144 / Wilmington)

Sub-pathway: menaquinol from 1,4-dihydroxy-2-naphthoate
Step 2 of 2: Ubiquinone/menaquinone biosynthesis C-methyltransferase UbiE, gene ubiE (RT0675), UniProt Q68W57, EC 2.1.1.163, 2.1.1.201
  a 2-demethylmenaquinol + S-adenosyl-L-methionine = a menaquinol + S-adenosyl-L-homocysteine + H(+) [RHEA:42640]
  a 2-methoxy-6-(all-trans-polyprenyl)benzene-1,4-diol + S-adenosyl-L-methionine = a 5-methoxy-2-methyl-3-(all-trans-polyprenyl)benzene-1,4-diol + S-adenosyl-L-homocysteine + H(+) [RHEA:28286]
  Function: Methyltransferase required for the conversion of demethylmenaquinol (DMKH2) to menaquinol (MKH2) and the conversion of 2-polyprenyl-6-methoxy-1,4-benzoquinol (DDMQH2) to 2-polyprenyl-3-methyl-6-methoxy-1,4-benzoquinol (DMQH2).
  Evidence for the pathway: by sequence model

Pathway: menaquinone biosynthesis (quinol/quinone metabolism) in Rickettsia typhi (strain ATCC VR-144 / Wilmington).
